One subsystem of iEC55989_1330, a genome-scale metabolic model of Escherichia coli 55989: 140 reactions and 77 genes.

1. Ribonucleoside-diphosphate reductase (ADP), EC 1.17.4.1
   ADP + Reduced thioredoxin -> DADP + H2O + Oxidized thioredoxin  (cytosol)
   Genes: ((nrdA and nrdB) and trxC) or ((nrdA and nrdB) and trxA)

2. Deoxyadenylate kinase, EC 2.7.4.11, 2.7.4.13, 2.7.4.3
   ATP + DAMP <-> ADP + DADP  (cytosol)
   Genes: adk

3. Nucleoside-diphosphate kinase (ATP:dADP), EC 2.7.4.6
   ATP + DADP <-> ADP + DATP  (cytosol)
   Genes: adk or ndk

4. DATP amine hydrolysis (spontaneous)
   DATP + H2O + H+ -> DITP(4-) + Ammonium  (cytosol)
   Genes: none (spontaneous)

5. Nucleoside-triphosphatase (dITP)
   DITP(4-) + H2O -> DIDP; 2'-deoxyinosine-5'-diphosphate(3-) + H+ + Phosphate  (cytosol)
   Genes: yjjX

6. Nucleoside triphosphate pyrophosphorylase (ditp), EC 3.6.1.66, 3.6.1.-
   DITP(4-) + H2O -> DIMP C10H12N4O7P + H+ + Diphosphate  (cytosol)
   Genes: yggV

7. 5'-nucleotidase (dIMP)
   DIMP C10H12N4O7P + H2O -> Deoxyinosine + Phosphate  (cytosol)
   Genes: yfbR or surE

8. Purine-nucleoside phosphorylase (Deoxyinosine), EC 2.4.2.1, 2.4.2.4
   Deoxyinosine + Phosphate <-> 2-Deoxy-D-ribose 1-phosphate + Hypoxanthine  (cytosol)
   Genes: xapA or deoD

9. Deoxyuridine phosphorylase, EC 2.4.2.3, 2.4.2.1, 2.4.2.4, 2.4.2.2
   Deoxyuridine + Phosphate <-> 2-Deoxy-D-ribose 1-phosphate + Uracil  (cytosol)
   Genes: deoA or deoD

10. Purine-nucleoside phosphorylase (Deoxyadenosine), EC 2.4.2.1
   Deoxyadenosine + Phosphate <-> 2-Deoxy-D-ribose 1-phosphate + Adenine  (cytosol)
   Genes: deoD

11. Purine-nucleoside phosphorylase (Deoxyguanosine), EC 2.4.2.1, 2.4.2.4
   Deoxyguanosine + Phosphate <-> 2-Deoxy-D-ribose 1-phosphate + Guanine  (cytosol)
   Genes: xapA or deoD

12. Thymidine phosphorylase, EC 2.4.2.4, 2.4.2.2
   Phosphate + Thymidine <-> 2-Deoxy-D-ribose 1-phosphate + Thymine  (cytosol)
   Genes: deoA

13. Guanine deaminase, EC 3.5.4.3
   Guanine + H2O + H+ -> Ammonium + Xanthine  (cytosol)
   Genes: guaD

14. Purine-nucleoside phosphorylase (Xanthosine), EC 2.4.2.1, 2.4.2.-
   Phosphate + Xanthosine <-> Alpha-D-Ribose 1-phosphate + Xanthine  (cytosol)
   Genes: xapA

15. Purine-nucleoside phosphorylase (Adenosine), EC 2.4.2.1
   Adenosine + Phosphate <-> Adenine + Alpha-D-Ribose 1-phosphate  (cytosol)
   Genes: deoD

16. Adenine deaminase, EC 3.5.4.2
   Adenine + H2O + H+ -> Hypoxanthine + Ammonium  (cytosol)
   Genes: ade

17. Hypoxanthine phosphoribosyltransferase (Hypoxanthine), EC 2.4.2.8
   Hypoxanthine + 5-Phospho-alpha-D-ribose 1-diphosphate -> IMP + Diphosphate  (cytosol)
   Genes: gpt or hpt

18. 5'-nucleotidase (IMP), EC 3.1.3.5, 3.1.3.99
   H2O + IMP -> Inosine + Phosphate  (cytosol)
   Genes: surE

19. Inosine hydrolase, EC 3.2.2.8, 3.2.2.2, 3.2.2.1
   H2O + Inosine -> Hypoxanthine + D-Ribose  (cytosol)
   Genes: rihC

20. Hypoxanthine dehydrogenase, EC 1.17.1.4
   H2O + Hypoxanthine + NAD+ -> H+ + NADH + Xanthine  (cytosol)
   Genes: xdhA and xdhB and xdhC

21. Xanthine dehydrogenase, EC 1.17.1.4
   H2O + NAD+ + Xanthine -> H+ + NADH + Urate  (cytosol)
   Genes: xdhA and xdhB and xdhC

22. Xanthine phosphoribosyltransferase, EC 2.4.2.8, 2.4.2.22
   5-Phospho-alpha-D-ribose 1-diphosphate + Xanthine -> Diphosphate + Xanthosine 5'-phosphate  (cytosol)
   Genes: gpt

23. 5'-nucleotidase (XMP), EC 3.1.3.5
   H2O + Xanthosine 5'-phosphate -> Phosphate + Xanthosine  (cytosol)
   Genes: surE

24. Xanthosine hydrolase, EC 3.2.2.1
   H2O + Xanthosine -> D-Ribose + Xanthine  (cytosol)
   Genes: rihC

25. Purine-nucleoside phosphorylase (Inosine), EC 2.4.2.15, 2.4.2.1
   Inosine + Phosphate <-> Hypoxanthine + Alpha-D-Ribose 1-phosphate  (cytosol)
   Genes: xapA or deoD

26. Purine-nucleoside phosphorylase (Guanosine), EC 2.4.2.15, 2.4.2.1
   Guanosine + Phosphate <-> Guanine + Alpha-D-Ribose 1-phosphate  (cytosol)
   Genes: xapA or deoD

27. Guanine phosphoribosyltransferase, EC 2.4.2.8, 2.4.2.7, 2.4.2.22
   Guanine + 5-Phospho-alpha-D-ribose 1-diphosphate -> GMP + Diphosphate  (cytosol)
   Genes: gpt or hpt

28. Guanylate kinase (GMP:ATP), EC 2.7.4.8
   ATP + GMP <-> ADP + GDP  (cytosol)
   Genes: gmk

29. 5'-nucleotidase (GMP), EC 3.1.3.5
   GMP + H2O -> Guanosine + Phosphate  (cytosol)
   Genes: surE

30. Guanosine kinase, EC 2.7.1.73
   ATP + Guanosine -> ADP + GMP + H+  (cytosol)
   Genes: gsk

31. Pyrimidine-nucleoside phosphorylase (uracil), EC 2.4.2.3, 2.4.2.2
   Phosphate + Uridine <-> Alpha-D-Ribose 1-phosphate + Uracil  (cytosol)
   Genes: udp

32. Dihydrouracil dehydrogenase (NAD), EC 1.3.1.1
   5,6-dihydrouracil + NAD+ <-> H+ + NADH + Uracil  (cytosol)
   Genes: yeiA and yeiT

33. Pyrimidine oxygenase
   H+ + NADH + O2 + Uracil -> NAD+ + Ureidoacrylate peracid  (cytosol)
   Genes: rutA and rutF

34. Peroxyureidoacrylate hydrolase, EC 3.5.1.110
   H2O + Ureidoacrylate peracid -> Carbamate + H+ + Peroxyaminoacrylate  (cytosol)
   Genes: rutB

35. Carbamate deaminase, EC 4.2.1.104, 3.5.1.110
   Carbamate + 2 H+ -> CO2 + Ammonium  (cytosol)
   Genes: none (spontaneous)

36. Peroxyaminoacrylate reductase
   NADH + Peroxyaminoacrylate -> 3-Aminoacrylate + H2O + NAD+  (cytosol)
   Genes: rutC

37. 3-aminoacrylate hydrolase, EC 3.5.1.-
   3-Aminoacrylate + H2O + H+ -> Malonate semialdehyde + Ammonium  (cytosol)
   Genes: rutD

38. Malonic semialdehyde reductase, EC 1.1.1.298, 1.1.1.-
   H+ + Malonate semialdehyde + NADPH -> 3-Hydroxypropanoate + NADP+  (cytosol)
   Genes: rutE or ydfG

39. Uracil phosphoribosyltransferase, EC 2.4.2.9
   5-Phospho-alpha-D-ribose 1-diphosphate + Uracil -> Diphosphate + UMP  (cytosol)
   Genes: upp

40. 5'-nucleotidase (UMP), EC 3.1.3.5
   H2O + UMP -> Phosphate + Uridine  (cytosol)
   Genes: surE or yjjG

41. Uridine kinase (GTP:Uridine), EC 2.7.1.48
   GTP + Uridine -> GDP + H+ + UMP  (cytosol)
   Genes: udk

42. UMP kinase, EC 2.7.4.4, 2.7.4.22, 2.7.4.14
   ATP + UMP <-> ADP + UDP  (cytosol)
   Genes: cmk or pyrH

43. Insosine kinase, EC 2.7.1.73
   ATP + Inosine -> ADP + H+ + IMP  (cytosol)
   Genes: gsk

44. Adenine phosphoribosyltransferase, EC 2.4.2.8, 2.4.2.7
   Adenine + 5-Phospho-alpha-D-ribose 1-diphosphate -> AMP + Diphosphate  (cytosol)
   Genes: apt

45. Nucleoside triphosphate pyrophosphorylase (datp), EC 3.6.1.19, 3.6.1.9
   DATP + H2O -> DAMP + H+ + Diphosphate  (cytosol)
   Genes: mazG or nudB

46. 5'-nucleotidase (dAMP), EC 3.1.3.5, 3.1.3.89
   DAMP + H2O -> Deoxyadenosine + Phosphate  (cytosol)
   Genes: yfbR or surE

47. Deoxyadenosine deaminase, EC 3.5.4.4
   Deoxyadenosine + H2O + H+ -> Deoxyinosine + Ammonium  (cytosol)
   Genes: add

48. Ribonucleoside-diphosphate reductase (ADP) (glutaredoxin)
   ADP + Glutaredoxin (reduced) -> DADP + Glutaredoxin (oxidized) + H2O  (cytosol)
   Genes: (grxB and (nrdE and nrdF)) or (grxC and (nrdE and nrdF)) or (ydhD and (nrdE and nrdF)) or (grxA and (nrdE and nrdF))

49. Ribonucleoside-diphosphate reductase (GDP), EC 1.17.4.1
   GDP + Reduced thioredoxin -> DGDP + H2O + Oxidized thioredoxin  (cytosol)
   Genes: ((nrdA and nrdB) and trxA) or ((nrdA and nrdB) and trxC)

50. Deoxyguanylate kinase (dGMP:ATP), EC 2.7.4.13, 2.7.4.12, 2.7.4.8
   ATP + DGMP <-> ADP + DGDP  (cytosol)
   Genes: gmk

51. Nucleoside-diphosphate kinase (ATP:dGDP), EC 2.7.4.6
   ATP + DGDP <-> ADP + DGTP  (cytosol)
   Genes: adk or ndk

52. Nucleoside triphosphate pyrophosphorylase (dgtp), EC 3.6.1.-, 3.6.1.19, 3.6.1.9
   DGTP + H2O -> DGMP + H+ + Diphosphate  (cytosol)
   Genes: mutT or mazG

53. 5'-nucleotidase (dGMP), EC 3.1.3.5, 3.1.3.89
   DGMP + H2O -> Deoxyguanosine + Phosphate  (cytosol)
   Genes: yfbR or surE

54. Nucleoside triphosphate tripolyhydrolase, EC 3.1.5.1
   DGTP + H2O -> Deoxyguanosine + Inorganic triphosphate  (cytosol)
   Genes: dgt

55. Ribonucleoside-diphosphate reductase (GDP) (glutaredoxin)
   GDP + Glutaredoxin (reduced) -> DGDP + Glutaredoxin (oxidized) + H2O  (cytosol)
   Genes: (grxA and (nrdE and nrdF)) or (grxC and (nrdE and nrdF)) or (grxB and (nrdE and nrdF)) or (ydhD and (nrdE and nrdF))

56. Ribonucleoside-diphosphate reductase (UDP), EC 1.17.4.1
   Reduced thioredoxin + UDP -> DUDP + H2O + Oxidized thioredoxin  (cytosol)
   Genes: ((nrdA and nrdB) and trxA) or ((nrdA and nrdB) and trxC)

57. Uridylate kinase (dUMP), EC 2.7.4.13, 2.7.4.4, 2.7.4.9
   ATP + DUMP <-> ADP + DUDP  (cytosol)
   Genes: pyrH

58. Nucleoside-diphosphate kinase (ATP:dUDP), EC 2.7.4.6
   ATP + DUDP <-> ADP + DUTP  (cytosol)
   Genes: ndk or adk

59. DUTP diphosphatase, EC 3.6.1.-, 3.6.1.23, 3.6.1.9
   DUTP + H2O -> DUMP + H+ + Diphosphate  (cytosol)
   Genes: dut or yfaO

60. 5'-nucleotidase (dUMP), EC 3.1.3.5, 3.1.3.89
   DUMP + H2O -> Deoxyuridine + Phosphate  (cytosol)
   Genes: yfbR or surE or yjjG

61. Deoxyuridine kinase (ATP:Deoxyuridine), EC 2.7.1.145, 2.7.1.21
   ATP + Deoxyuridine -> ADP + DUMP + H+  (cytosol)
   Genes: tdk

62. Thymidylate synthase, EC 2.1.1.45
   DUMP + 5,10-Methylenetetrahydrofolate -> 7,8-Dihydrofolate + DTMP  (cytosol)
   Genes: thyA

63. DTMP kinase, EC 2.7.4.13, 2.7.4.12, 2.7.4.9
   ATP + DTMP <-> ADP + DTDP  (cytosol)
   Genes: tmk

64. Nucleoside-diphosphate kinase (ATP:dTDP), EC 2.7.4.6
   ATP + DTDP <-> ADP + DTTP  (cytosol)
   Genes: adk or ndk

65. Nucleoside triphosphate pyrophosphorylase (dttp), EC 3.6.1.19, 3.6.1.9
   DTTP + H2O -> DTMP + H+ + Diphosphate  (cytosol)
   Genes: mazG or yfaO

66. 5'-nucleotidase (dTMP), EC 3.1.3.35, 3.1.3.89, 3.1.3.5
   DTMP + H2O -> Phosphate + Thymidine  (cytosol)
   Genes: yfbR or surE or yjjG

67. Thymidine kinase (ATP:thymidine), EC 2.7.1.145, 2.7.1.21
   ATP + Thymidine -> ADP + DTMP + H+  (cytosol)
   Genes: tdk

68. Ribonucleoside-diphosphate reductase (UDP) (glutaredoxin)
   Glutaredoxin (reduced) + UDP -> DUDP + Glutaredoxin (oxidized) + H2O  (cytosol)
   Genes: (grxA and (nrdE and nrdF)) or (grxB and (nrdE and nrdF)) or (grxC and (nrdE and nrdF)) or (ydhD and (nrdE and nrdF))

69. Ribonucleoside-triphosphate reductase (ATP) (flavodoxin)
   ATP + 2 Flavodoxin reduced + 2 H+ -> DATP + 2 Flavodoxin semi oxidized + H2O  (cytosol)
   Genes: (fldA and fpr and nrdD and nrdG) or (fldB and fpr and nrdD and nrdG) or (fldA and nrdD) or (fldB and nrdD)

70. Ribonucleoside-triphosphate reductase (GTP) (flavodoxin)
   2 Flavodoxin reduced + GTP + 2 H+ -> DGTP + 2 Flavodoxin semi oxidized + H2O  (cytosol)
   Genes: (fldA and fpr and nrdD and nrdG) or (fldB and fpr and nrdD and nrdG) or (fldA and nrdD) or (fldB and nrdD)

71. 2',3'-cyclic-nucleotide phosphodiesterase (UMP) (periplasm), EC 3.1.4.16
   2',3'-Cyclic UMP + H2O -> 3 UMP + H+  (periplasm)
   Genes: cpdB

72. 3'-nucleotidase (UMP) (periplasm), EC 3.1.3.6
   3 UMP + H2O -> Phosphate + Uridine  (periplasm)
   Genes: cpdB

73. 2',3'-cyclic-nucleotide phosphodiesterase (CMP) (periplasm), EC 3.1.4.16
   2',3'-Cyclic CMP + H2O -> 3 CMP + H+  (periplasm)
   Genes: cpdB

74. 3'-nucleotidase (CMP) (periplasm), EC 3.1.3.6
   3 CMP + H2O -> Cytidine + Phosphate  (periplasm)
   Genes: cpdB

75. 2',3'-cyclic-nucleotide phosphodiesterase (AMP) (periplasm), EC 3.1.4.16
   2',3'-Cyclic AMP + H2O -> 3 AMP + H+  (periplasm)
   Genes: cpdB

76. 3'-nucleotidase (AMP) (periplasm), EC 3.1.3.6
   3 AMP + H2O -> Adenosine + Phosphate  (periplasm)
   Genes: cpdB

77. 2',3'-cyclic-nucleotide phosphodiesterase (GMP) (periplasm), EC 3.1.4.16
   2',3'-Cyclic GMP + H2O -> Guanosine 3 phosphate + H+  (periplasm)
   Genes: cpdB

78. 3'-nucleotidase (GMP) (periplasm), EC 3.1.3.6
   Guanosine 3 phosphate + H2O -> Guanosine + Phosphate  (periplasm)
   Genes: cpdB

79. Adenylate kinase, EC 2.7.4.3
   AMP + ATP <-> 2 ADP  (cytosol)
   Genes: adk

80. Adentylate kinase (GTP), EC 2.7.4.10, 2.7.4.4
   AMP + GTP <-> ADP + GDP  (cytosol)
   Genes: adk

81. Adenylate cyclase, EC 4.6.1.1
   ATP -> CAMP + Diphosphate  (cytosol)
   Genes: cyaA

82. 3',5'-cyclic-nucleotide phosphodiesterase, EC 3.1.4.53, 3.1.4.17
   CAMP + H2O -> AMP + H+  (cytosol)
   Genes: dos

83. ADPribose diphosphatase, EC 3.6.1.13
   ADPribose + H2O -> AMP + 2 H+ + Alpha-D-Ribose 5-phosphate  (cytosol)
   Genes: nudE or nudF

84. Ap4A synthetase, EC 2.7.7
   2 ATP + H+ -> P1,P4-Bis(5'-adenosyl) tetraphosphate + Diphosphate  (cytosol)
   Genes: lysS

85. Ap4A hydrolase, EC 3.6.1.41
   P1,P4-Bis(5'-adenosyl) tetraphosphate + H2O -> 2 ADP + 2 H+  (cytosol)
   Genes: apaH

86. AMP nucleosidase, EC 3.2.2.4
   AMP + H2O -> Adenine + Alpha-D-Ribose 5-phosphate  (cytosol)
   Genes: amn

87. Ap5A hydrolase, EC 3.6.1.61
   P1,P5-Bis(5'-adenosyl) pentaphosphate + H2O -> ADP + ATP + 2 H+  (cytosol)
   Genes: apaH

88. ATP amine hydrolysis (spontaneous), EC 3.5.4.17, 3.5.4.18
   ATP + H2O + H+ -> ITP + Ammonium  (cytosol)
   Genes: none (spontaneous)

89. Adentylate kinase (ITP)
   AMP + ITP <-> ADP + IDP  (cytosol)
   Genes: adk

90. Nucleoside-triphosphatase (ITP), EC 3.6.1.5
   H2O + ITP -> H+ + IDP + Phosphate  (cytosol)
   Genes: rsgA or yjjX

91. Nucleoside triphosphate pyrophosphorylase (itp), EC 3.6.1.8, 3.6.1.-, 3.6.1.9
   H2O + ITP -> H+ + IMP + Diphosphate  (cytosol)
   Genes: yggV

92. CMP nucleosidase, EC 3.2.2.10
   CMP + H2O -> Cytosine + Alpha-D-Ribose 5-phosphate  (cytosol)

93. Cytosine deaminase, EC 3.5.4.1
   Cytosine + H2O + H+ -> Ammonium + Uracil  (cytosol)
   Genes: codA

94. Cytidylate kinase (CMP), EC 2.7.4.25, 2.7.4.14
   ATP + CMP <-> ADP + CDP  (cytosol)
   Genes: cmk

95. Ribonucleoside-diphosphate reductase (CDP), EC 1.17.4.1
   CDP + Reduced thioredoxin -> DCDP + H2O + Oxidized thioredoxin  (cytosol)
   Genes: ((nrdA and nrdB) and trxA) or ((nrdA and nrdB) and trxC)

96. Cytidylate kinase (dCMP), EC 2.7.4.13, 2.7.4.14, 2.7.4.25
   ATP + DCMP <-> ADP + DCDP  (cytosol)
   Genes: cmk

97. Nucleoside-diphosphate kinase (ATP:dCDP), EC 2.7.4.6
   ATP + DCDP <-> ADP + DCTP  (cytosol)
   Genes: adk or ndk

98. DCTP deaminase, EC 3.5.4.13
   DCTP + H2O + H+ -> DUTP + Ammonium  (cytosol)
   Genes: dcd

99. Nucleoside triphosphate pyrophosphorylase (dctp), EC 3.6.1.9, 3.6.1.12, 3.6.1.65
   DCTP + H2O -> DCMP + H+ + Diphosphate  (cytosol)
   Genes: mazG or yfaO or nudG

100. 5'-nucleotidase (dCMP), EC 3.1.3.5, 3.1.3.89
   DCMP + H2O -> Deoxycytidine + Phosphate  (cytosol)
   Genes: surE or yfbR

101. Deoxycytidine deaminase, EC 3.5.4.5
   Deoxycytidine + H2O + H+ -> Deoxyuridine + Ammonium  (cytosol)
   Genes: cdd

102. Ribonucleoside-diphosphate reductase (CDP) (glutaredoxin)
   CDP + Glutaredoxin (reduced) -> DCDP + Glutaredoxin (oxidized) + H2O  (cytosol)
   Genes: (grxA and (nrdE and nrdF)) or (grxC and (nrdE and nrdF)) or (ydhD and (nrdE and nrdF)) or (grxB and (nrdE and nrdF))

103. Nucleoside-diphosphate kinase (ATP:CDP), EC 2.7.4.6
   ATP + CDP <-> ADP + CTP  (cytosol)
   Genes: ndk or adk

104. Ribonucleoside-triphosphate reductase (CTP) (flavodoxin)
   CTP + 2 Flavodoxin reduced + 2 H+ -> DCTP + 2 Flavodoxin semi oxidized + H2O  (cytosol)
   Genes: (fldA and fpr and nrdD and nrdG) or (fldB and fpr and nrdD and nrdG) or (fldA and nrdD) or (fldB and nrdD)

105. Nucleoside-triphosphatase (CTP), EC 3.6.1.5, 3.6.1.15
   CTP + H2O -> CDP + H+ + Phosphate  (cytosol)
   Genes: rsgA

106. Nucleoside triphosphate pyrophosphorylase (ctp), EC 3.6.1.8, 3.6.1.9, 3.6.1.65
   CTP + H2O -> CMP + H+ + Diphosphate  (cytosol)
   Genes: nudG or mazG

107. GTP amine hydrolysis (spontaneous)
   GTP + H2O + H+ -> Ammonium + XTP  (cytosol)
   Genes: none (spontaneous)

108. Nucleoside-triphosphatase (XTP), EC 3.6.1
   H2O + XTP -> H+ + Phosphate + XDP  (cytosol)
   Genes: yjjX

109. Nucleoside triphosphate pyrophosphorylase (xtp), EC 3.6.1.66, 3.6.1.-
   H2O + XTP -> H+ + Diphosphate + Xanthosine 5'-phosphate  (cytosol)
   Genes: yggV

110. Guanylate cyclase, EC 4.6.1.2, 4.6.1.1
   GTP -> 3',5'-Cyclic GMP + Diphosphate  (cytosol)

111. 3',5'-cyclic-nucleotide phosphodiesterase, EC 3.1.4.35, 3.1.4.17
   3',5'-Cyclic GMP + H2O -> GMP + H+  (cytosol)
   Genes: dos

112. Gp4G hydrolase
   P1,P4-Bis(5'-guanosyl) tetraphosphate + H2O -> 2 GDP + 2 H+  (cytosol)
   Genes: apaH

113. Nucleoside-diphosphate kinase (ATP:GDP), EC 2.7.4.6
   ATP + GDP <-> ADP + GTP  (cytosol)
   Genes: adk or ndk

114. Nucleoside-diphosphate kinase (ATP:UDP), EC 2.7.4.6
   ATP + UDP <-> ADP + UTP  (cytosol)
   Genes: adk or ndk

115. Ribonucleoside-triphosphate reductase (UTP) (flavodoxin)
   2 Flavodoxin reduced + 2 H+ + UTP -> DUTP + 2 Flavodoxin semi oxidized + H2O  (cytosol)
   Genes: (fldA and fpr and nrdD and nrdG) or (fldB and fpr and nrdD and nrdG) or (fldA and nrdD) or (fldB and nrdD)

116. Nucleoside triphosphate pyrophosphorylase (utp), EC 3.6.1.8, 3.6.1.9
   H2O + UTP -> H+ + Diphosphate + UMP  (cytosol)
   Genes: mazG

117. 5'-nucleotidase (XMP), EC 3.1.3.5
   H2O + Xanthosine 5'-phosphate -> Phosphate + Xanthosine  (periplasm)
   Genes: ushA or aphA

118. 5'-nucleotidase (IMP), EC 3.1.3.5, 3.1.3.99
   H2O + IMP -> Inosine + Phosphate  (periplasm)
   Genes: ushA or aphA

119. Nicotinate-nucleotide adenylyltransferase, EC 2.7.7.18, 2.7.7.1
   ATP + H+ + Nicotinate D-ribonucleotide <-> Deamino-NAD+ + Diphosphate  (cytosol)
   Genes: nadD

120. 5'-nucleotidase (dIMP) (periplasm)
   DIMP C10H12N4O7P + H2O -> Deoxyinosine + Phosphate  (periplasm)
   Genes: ushA or aphA

121. 5'-nucleotidase (dUMP), EC 3.1.3.5, 3.1.3.89
   DUMP + H2O -> Deoxyuridine + Phosphate  (periplasm)
   Genes: ushA or aphA

122. 5'-nucleotidase (UMP), EC 3.1.3.5
   H2O + UMP -> Phosphate + Uridine  (periplasm)
   Genes: ushA or aphA

123. 5'-nucleotidase (dCMP), EC 3.1.3.5, 3.1.3.89
   DCMP + H2O -> Deoxycytidine + Phosphate  (periplasm)
   Genes: ushA or aphA

124. 5'-nucleotidase (CMP), EC 3.1.3.5, 3.1.3.91
   CMP + H2O -> Cytidine + Phosphate  (cytosol)
   Genes: surE

125. Cytidine deaminase, EC 3.5.4.5
   Cytidine + H2O + H+ -> Ammonium + Uridine  (cytosol)
   Genes: cdd

126. Cytidine kinase (GTP), EC 2.7.1.48, 2.7.1.213
   Cytidine + GTP -> CMP + GDP + H+  (cytosol)
   Genes: udk

127. 5'-nucleotidase (CMP), EC 3.1.3.5, 3.1.3.91
   CMP + H2O -> Cytidine + Phosphate  (periplasm)
   Genes: ushA or aphA

128. 5'-nucleotidase (dTMP), EC 3.1.3.35, 3.1.3.89, 3.1.3.5
   DTMP + H2O -> Phosphate + Thymidine  (periplasm)
   Genes: ushA or aphA

129. 5'-nucleotidase (dAMP), EC 3.1.3.5, 3.1.3.89
   DAMP + H2O -> Deoxyadenosine + Phosphate  (periplasm)
   Genes: ushA or aphA

130. 5'-nucleotidase (AMP), EC 3.1.3.5
   AMP + H2O -> Adenosine + Phosphate  (cytosol)
   Genes: surE

131. Adenosine deaminase, EC 3.5.4.4
   Adenosine + H2O + H+ -> Inosine + Ammonium  (cytosol)
   Genes: add

132. Adenosine kinase, EC 2.7.1.74, 2.7.1.20
   Adenosine + ATP -> ADP + AMP + H+  (cytosol)
   Genes: adk

133. 5'-nucleotidase (AMP), EC 3.1.3.5
   AMP + H2O -> Adenosine + Phosphate  (periplasm)
   Genes: ushA or aphA

134. 5'-nucleotidase (dGMP), EC 3.1.3.5, 3.1.3.89
   DGMP + H2O -> Deoxyguanosine + Phosphate  (periplasm)
   Genes: ushA or aphA

135. 5'-nucleotidase (GMP), EC 3.1.3.5
   GMP + H2O -> Guanosine + Phosphate  (periplasm)
   Genes: ushA or aphA

136. Nucleoside-triphosphatase (GTP), EC 3.6.1.5, 3.6.5.5, 3.6.1.15, 3.6.5.3, 3.6.5.1, 3.6.5.2, 3.6.5.6, 3.6.5.4
   GTP + H2O -> GDP + H+ + Phosphate  (cytosol)
   Genes: rsgA

137. Nucleoside-triphosphatase (GTP) (periplasm), EC 3.6.1.5, 3.6.5.5, 3.6.1.15, 3.6.5.3, 3.6.5.1, 3.6.5.2, 3.6.5.6, 3.6.5.4
   GTP + H2O -> GDP + H+ + Phosphate  (periplasm)
   Genes: appA

138. Nucleoside triphosphate pyrophosphorylase (gtp), EC 3.6.1.8, 3.6.1.-, 3.6.1.9
   GTP + H2O -> GMP + H+ + Diphosphate  (cytosol)
   Genes: mutT or mazG

139. Nucleoside triphosphate pyrophosphorylase (atp), EC 3.6.1.8, 3.6.1.9
   ATP + H2O -> AMP + H+ + Diphosphate  (cytosol)
   Genes: mazG

140. Nucleoside triphosphate tripolyhydrolase
   GTP + H2O -> Guanosine + Inorganic triphosphate  (cytosol)
   Genes: dgt

Subsystem: Nucleotide Salvage Pathway